Tricarboxylic acid cycle in Acinetobacter baumannii (strain AYE)

Class: Carbohydrate metabolism

Sub-pathway: oxaloacetate from (S)-malate (quinone route)
Step 1 of 1: Probable malate:quinone oxidoreductase, gene mqo (ABAYE2869), UniProt B0V946, EC 1.1.5.4
  (S)-malate + a quinone = a quinol + oxaloacetate [RHEA:46012]
  Cofactors: FAD
  Evidence for the pathway: by sequence model

Sub-pathway: succinate from succinyl-CoA (ligase route)
Step 1 of 1: Succinate--CoA ligase [ADP-forming] subunit beta, gene sucC (ABAYE0783), UniProt B0VEF2, EC 6.2.1.5
  succinyl-CoA + ADP + phosphate => succinate + ATP + CoA [RHEA:17661]
  succinyl-CoA + GDP + phosphate => GTP + succinate + CoA [RHEA:22120]
  Cofactors: Mg(2+)
  Function: Succinyl-CoA synthetase functions in the citric acid cycle (TCA), coupling the hydrolysis of succinyl-CoA to the synthesis of either ATP or GTP and thus represents the only step of substrate-level phosphorylation in the TCA. The beta subunit provides nucleotide specificity of the enzyme and binds the substrate succinate, while the binding sites for coenzyme A and phosphate are found in the alpha subunit.
  Evidence for the pathway: by sequence model
